Improving Outcome in Infantile Autism with Folate Receptor Autoimmunity and Nutritional Derangements: A Self-Controlled Trial.
Improving Outcome in Infantile Autism with Folate Receptor Autoimmunity and Nutritional Derangements: A Self-Controlled Trial. Vincent Th. Ramaekers, et al. Autism Res Treat. 2019;2019:7486431. PMC6604479, F2

Pathophysiology of autism based on our findings showing the impact of reactive oxygen species (ROS) at different levels of intermediary metabolism and the consequences of brain 5-methyl-tetrahydrofolate (5-methyl THF) deficiency due to FRα autoimmunity. ROS inhibits B12-methionine synthase (B12-MS) activity and stimulates cystathionine-beta-synthase (CBS) activity, shifting the homocysteine accumulation from the methionine cycle into the transsulfuration pathway with increased production of the natural antioxidant glutathione. Superoxide anions also react with NO at the level of NO-synthase (NOS1) to form peroxynitrite instead of NO, which predisposes to apoptosis and nitrosylation of tyrosine and cysteine. Nitrosative stress affects activity of tryptophan- (TPH2) and tyrosine hydroxylases (TH), the rate-limiting enzymes for serotonin and dopamine synthesis. In addition ROS catabolize 5-methyl-THF and impair folate uptake and transcellular transport across the choroid plexus and placental barriers due to interaction with FRα and RFC1 folate transporters. FRα autoantibodies also impair folate transport to the fetus and brain and predispose to brain folate deficiency with reduction of SAM production and SAM-dependent methyl-transfer reactions, reduced purine and thymidine synthesis with diminished GTP and BH4 production, which is the common cofactor of the enzymes TH, TPH2 and NOS1. Reduction of the activated methyl-group donor SAM down regulates DNA methylation and affects posttranslational modifications of histones (methylation and trimethylation of histones), thereby impeding the homeostatic balance between gene transcription and silencing. In addition folate deficiency is accompanied by overexpression of histone deacetylases, which further leads to abnormal gene silencing. The shutdown in expression of specific sets of genes will affect neuronal growth, pruning and differentiation. Abbreviations: GTPCH: GTP-cyclohydrolase I; cyst: cysteine; tyr: tyrosine; MTHFR: methylene-tetrahydrofolate reductase; RFC1: reduced folate carrier-1.

Automatic matches of the figure's words to Homo sapiens gene names (unchecked): RFC1, CBS, MTHFR, TH, TPH2
